Cox18: innate immunity interactions
Curated in InnateDB. Organism: Mus musculus.

Cox18 interacts with Irf8 (physical association; Cox18 dna). chromatin immunoprecipitation array, macrophage, ascites, PMID 21731497